CLTB: pathway-derived functional interactions
Reactome functional interaction network. Organism: Homo sapiens.

- CLTB is acted on by [activation] ARAP1, ARAP2, ARF6, ARFGAP3, ARHGAP5, ARHGAP6, ASAP1, CHN1, GPLD1, KDELR1.
- CLTB is functionally linked, without direction, to [activation, inhibition, same complex, shared input] ARFGAP1.
- CLTB is functionally linked, without direction, to [same complex, shared input] AAK1, ACTR2, ACTR3, ADRB2, AGFG1, AMPH, AP2A1, AP2A2, AP2B1, AP2M1, AP2S1, APOB, AREG, ARPC1A, ARPC2, ARPC3, ARPC4, ARPC5, ARRB1, ARRB2, AVP, AVPR2, BIN1, BTC, CBL, CD3D, CD3G, CD4, CFTR, CHRM2, CLTA, CLTC, CLTCL1, CTTN, DAB2, DNAJC6, DNM2, DVL2, EGF, EGFR, EPGN, EPS15L1, EREG, FCHO1, FCHO2, FNBP1, FNBP1L, FZD4, GAK, GRB2, HBEGF, HGS, HIP1, HIP1R, HSPA8, IGF2R, IL7R, ITSN1, KDELR2, KDELR3, KIAA0319, LDLR, LDLRAP1, LRP2, M6PR, NECAP1, OCRL, PACSIN2, PICALM, PIK3C2A, REPS1, REPS2, RPS27A, SCARB2, SGIP1, SH3GL2, SH3KBP1, SLC18A3, SLC2A8, SNX9, STAM, STAM2, STON2, SYNJ1, SYNJ2, SYT1, SYT2, SYT9, TF, TFRC, TGFA, TGOLN2, TRIP10, UBA52, UBB, UBC, VAMP2, VAMP3, VAMP4, VAMP7, VAMP8, WASL, WNT5A.
- CLTB is functionally linked, without direction, to [same complex] COPA.
- CLTB is functionally linked, without direction, to [same reaction] NCF2.
- CLTB is functionally linked, without direction, to [shared input] GBF1, GOSR2, USO1.
- CLTB is inhibited by (-) [inhibition, same complex, shared input] ARF1, EPN1, EPN2, EPS15.
- CLTB is inhibited by (-) [inhibition] GGA3, UBQLN2.